Curated chemical-gene interactions, Comparative Toxicogenomics Database
Organism: Homo sapiens

The compound results in decreased expression of protein:
- BCL2, FLT3, MCL1 (PMID 37754227)

The compound results in increased expression of mRNA:
- CDKN1A, TP53 (PMID 37754227)

The compound results in increased degradation of protein:
- RAF1 (PMID 22895790)

Interactions in context:
- [the compound co-treated with venetoclax] results in decreased expression of BCL2 protein (PMID 37754227)
- [the compound co-treated with venetoclax] results in decreased expression of FLT3 protein (PMID 37754227)
- the compound promotes the reaction [S63845 results in decreased expression of FLT3 protein] (PMID 37754227)
- the compound promotes the reaction [venetoclax results in decreased expression of FLT3 protein] (PMID 37754227)
- the compound inhibits the reaction [HSP90AA1 protein binds to PTGES3 protein] (PMID 22895790)
- [the compound co-treated with S63845] results in decreased expression of MCL1 protein (PMID 37754227)

Effects on cell and tissue processes:
- the compound results in increased apoptotic process, in Blood, Cell Line, Tumor (PMID 37754227)
- S63845 promotes the reaction [the compound results in increased apoptotic process], in Blood, Cell Line, Tumor (PMID 37754227)
- venetoclax promotes the reaction [the compound results in increased apoptotic process], in Blood, Cell Line, Tumor (PMID 37754227)
- the compound results in decreased cellular metabolic process, in Blood, Cell Line, Tumor (PMID 37754227)
- the compound results in decreased cellular metabolic process, in Leukocytes, Mononuclear, Tumor Cells, Cultured (PMID 37754227)
- [S63845 co-treated with the compound] results in decreased cellular metabolic process, in Blood, Cell Line, Tumor (PMID 37754227)
- S63845 promotes the reaction [the compound results in decreased cellular metabolic process], in Blood, Cell Line, Tumor (PMID 37754227)
- S63845 promotes the reaction [the compound results in decreased cellular metabolic process], in Leukocytes, Mononuclear, Tumor Cells, Cultured (PMID 37754227)
- [venetoclax co-treated with the compound] results in decreased cellular metabolic process, in Leukocytes, Mononuclear, Tumor Cells, Cultured (PMID 37754227)
- venetoclax promotes the reaction [the compound results in decreased cellular metabolic process], in Blood, Cell Line, Tumor (PMID 37754227)
- [the compound affects mitotic cell cycle process] which results in increased G0 to G1 transition, in Blood, Cell Line, Tumor (PMID 37754227)
- the compound affects mitotic cell cycle process, in Blood, Cell Line, Tumor (PMID 37754227)
- [the compound affects mitotic cell cycle process] which results in decreased mitotic G2 phase, in Blood, Cell Line, Tumor (PMID 37754227)
- the compound results in decreased positive regulation of cell population proliferation, in Ovary, Cell Line, Tumor (PMID 22895790)
- the compound results in decreased positive regulation of cell population proliferation, in Lung, Cell Line, Tumor (PMID 22895790)
- the compound results in decreased positive regulation of cell population proliferation, in Neuroglia, Cell Line, Tumor (PMID 22895790)
- the compound results in decreased positive regulation of cell population proliferation, in HEK293 Cells (PMID 22895790)
- the compound results in decreased positive regulation of glucose metabolic process, in HT29 Cells (PMID 22895790)
- the compound results in decreased positive regulation of glucose metabolic process, in Ovary, Cell Line, Tumor (PMID 22895790)
- the compound results in decreased positive regulation of glucose metabolic process, in Lung, Cell Line, Tumor (PMID 22895790)

Compound: 9H-purine-9-propanamine, 6-amino-8-((6-iodo-1,3-benzodioxol-5-yl)thio)-N-(1-methylethyl)- (MeSH C526550)
